EC 5.1.1.9: arginine racemase

Reaction catalysed:
- L-arginine = D-arginine
Class: Isomerases (EC 5.-.-.-) > Racemases and epimerases (EC 5.1.-.-) > Acting on amino acids and derivatives (EC 5.1.1.-)
Rhea reactions: L-arginine = D-arginine (RHEA:18069)
